MNXR120365: reaction in the MetaNetX namespace

Reaction: 1,6-dihydro-beta-NADP (MNXM162729) = NADPH (MNXM738702)
Mass and charge balanced.
Compounds:
- 1,6-dihydro-beta-NADP (MNXM162729; chebi:88139), C21H26N7O17P3, charge -4, SMILES NC(=O)C1=CN([C@@H]2O[C@H](COP(=O)([O-])OP(=O)([O-])OC[C@H]3O[C@@H](N4C=NC5=C4N=CN=C5N)[C@H](OP(=O)([O-])[O-])[C@@H]3O)[C@@H](O)[C@H]2O)CC=C1
- NADPH (MNXM738702; chebi:57783), C21H26N7O17P3, charge -4, SMILES NC(=O)C1=CN([C@@H]2O[C@H](COP(=O)([O-])OP(=O)([O-])OC[C@H]3O[C@@H](N4C=NC5=C4N=CN=C5N)[C@H](OP(=O)([O-])[O-])[C@@H]3O)[C@@H](O)[C@H]2O)C=CC1

The same reaction in each source database:
- MetaCyc RXN-16766: NADPH = 1,6-dihydro-beta-NADP
- ModelSEED rxn44437: NADPH = 1,6-dihydro-beta-NADP
